Reaction: Short-Heparan-Fragments (MNXM727887) = GlcA-n-6-O-sulfoGlcNS (MNXM731891)
Not balanced or not checked.

The same reaction in each source database:
- ModelSEED: GlcA-n-6-O-sulfoGlcNS = Short-Heparan-Fragments

Names: RXN-11554.c
EC numbers: 3.2.1.-
Source identifiers: ModelSEED rxn21938
MetaNetX MNXR176084
